Coenzyme F420 biosynthesis in Mycobacterium leprae (strain TN)

Class: Cofactor biosynthesis

Member: Phosphoenolpyruvate transferase, gene fbiA (ML0759), UniProt Q9CCK1, EC 2.7.8.28
  enolpyruvoyl-2-diphospho-5'-guanosine + 7,8-didemethyl-8-hydroxy-5-deazariboflavin = dehydro coenzyme F420-0 + GMP + H(+) [RHEA:27510]
  Cofactors: Mg(2+)
  Evidence for the pathway: by sequence model
Member: Bifunctional F420 biosynthesis protein FbiB, gene fbiB (ML0758), UniProt Q9CCK2, EC 6.3.2.31, 6.3.2.34, 1.3.8.17
  oxidized coenzyme F420-0 + GTP + L-glutamate = oxidized coenzyme F420-1 + GDP + phosphate + H(+) [RHEA:30555]
  oxidized coenzyme F420-1 + GTP + L-glutamate = oxidized coenzyme F420-2 + GDP + phosphate + H(+) [RHEA:30523]
  oxidized coenzyme F420-(gamma-L-Glu)(n) + GTP + L-glutamate = oxidized coenzyme F420-(gamma-L-Glu)(n+1) + GDP + phosphate + H(+) [RHEA:51236]
  oxidized coenzyme F420-0 + FMN + H(+) = dehydro coenzyme F420-0 + FMNH2 [RHEA:60360]
  Cofactors: Mg(2+), Mn(2+), K(+)
  Function: Bifunctional enzyme that catalyzes the GTP-dependent successive addition of multiple gamma-linked L-glutamates to the L-lactyl phosphodiester of 7,8-didemethyl-8-hydroxy-5-deazariboflavin (F420-0) to form polyglutamated F420 derivatives, and the FMNH2-dependent reduction of dehydro-F420-0 to form F420-0.
  Evidence for the pathway: by sequence model
Member: Phosphoenolpyruvate guanylyltransferase, gene fbiD (ML1680), UniProt O33128, EC 2.7.7.105
  phosphoenolpyruvate + GTP + H(+) = enolpyruvoyl-2-diphospho-5'-guanosine + diphosphate [RHEA:30519]
  Function: Guanylyltransferase that catalyzes the activation of phosphoenolpyruvate (PEP) as enolpyruvoyl-2-diphospho-5'-guanosine, via the condensation of PEP with GTP. It is involved in the biosynthesis of coenzyme F420, a hydride carrier cofactor.
  Evidence for the pathway: by sequence model
